an alcohol group (cpd22250) in ModelSEED biochemistry

MetaCyc ALCOHOL-GROUP

Formed in:
- an alcohol group [outside] <=> an alcohol group [inside] (rxn29343)
- H+ [outside] + an alcohol group [outside] <=> H+ [inside] + an alcohol group [inside] (rxn29495)
- H2O [inside] + ATP [inside] + an alcohol group [outside] => ADP [inside] + Phosphate [inside] + H+ [inside] + an alcohol group [inside] (rxn29530)